A compound

Properties
  Formula: C14H27N4O10P2
  Exact mass: 473.1202
  Mol weight: 473.33

Reactions
  CTP + N-Trimethyl-2-aminoethylphosphonate <=> Diphosphate + this compound (R02590, EC 2.7.7.15)
  this compound + 1,2-Diacyl-sn-glycerol <=> CMP + Diacylglyceryl-N-trimethyl-2-aminoethylphosphonate (R04922, EC 2.7.8.2)

Pathways
  Phosphonate and phosphinate metabolism (map00440)
  Metabolic pathways (map01100)

Name of this compound: CMP-N-trimethyl-2-aminoethylphosphonate
KEGG compound C05674
Also called: CMP-2-trimethylaminoethylphosphonate

Cross-references
  PubChem: 7981
  ChEBI: 3281
  J-GLOBAL: J858C
